Pathway figure: Schematic depiction of the metabolic networks active during latent HIV‐1 infection in microglial cells
Paper: PMC8350904
Possible Homo sapiens genes, matched automatically to the figure's text: SDHA, FH, PGLS, FBP1, RPIA, HK1, GCK, G6PD, H6PD, ACLY, MDH1, PGD, TKT, PCK1, PGM1, GPI, PGK1, ALDOA, GAPDH, PGAM4, ENO1, PKLR, LDHAL6A
